Organism: Pseudomonas aeruginosa PAO1
Location: Cytoplasmic
General function: transposition, DNA-mediated
Specific function: DNA binding, transposase activity

Gene Ontology:
Function: DNA binding; transposase activity
Process: transposition, DNA-mediated

Protein: conserved hypothetical protein (PA0986)